A mathematical model
Converted automatically from a diagram. The converter did not recognize some arrows, so a reaction below may stand for an inhibition or another kind of link.

Compartments: Proteasome degradation (size 1); Malfunction of epigenetic machinery (size 1); c813d (size 1); fd254 (size 1); b5d23 (size 1); e6209 (size 1); default (size 1)

Species
- HK1: symbol species_0; in b5d23; initial 0; Ensembl ENSG00000156515
- TSC2: symbol species_1; in default; initial 0; Ensembl ENSG00000103197
- LDHC: symbol species_2; in b5d23; initial 0; Ensembl ENSG00000166796
- RHEB: symbol species_3; in Proteasome degradation; initial 0; Ensembl ENSG00000106615
- PBRM1: symbol species_4; in default; initial 0; Ensembl ENSG00000163939
- SDS: symbol species_5; in b5d23; initial 0; Ensembl ENSG00000135094
- CDH13: symbol species_6; in fd254; initial 0; Ensembl ENSG00000140945
- CBP [default]: symbol species_7; initial 0; Ensembl ENSG00000005339
- LDHA: symbol species_8; in b5d23; initial 0; Ensembl ENSG00000134333
- CBP [default]: symbol species_9; initial 0; Ensembl ENSG00000005339
- eb376: symbol species_10; in Malfunction of epigenetic machinery; initial 0
- HIF1B [default]: symbol species_11; initial 0; Ensembl ENSG00000143437
- SHMT1: symbol species_12; in b5d23; initial 0; Ensembl ENSG00000176974
- HIF1A [Proteasome degradation]: symbol species_13; initial 0; Ensembl ENSG00000100644
- TOX2: symbol species_14; in fd254; initial 0; Ensembl ENSG00000124191
- STAT3: symbol species_15; in Malfunction of epigenetic machinery; initial 0; Ensembl ENSG00000168610
- MLST8: symbol species_16; in default; initial 0; Ensembl ENSG00000167965
- PGM1: symbol species_17; in b5d23; initial 0; Ensembl ENSG00000079739
- PTEN: symbol species_18; in Proteasome degradation; initial 0; Ensembl ENSG00000171862
- HIF1A [Proteasome degradation]: symbol species_19; initial 0; Ensembl ENSG00000100644
- DEPTOR: symbol species_20; in default; initial 0; Ensembl ENSG00000155792
- b7dfd: symbol species_21; in Malfunction of epigenetic machinery; initial 0
- SSPN: symbol species_22; in fd254; initial 0; Ensembl ENSG00000123096
- MDH1: symbol species_23; in c813d; initial 0; Ensembl ENSG00000014641
- EGFR: symbol species_24; in default; initial 0; Ensembl ENSG00000146648
- Angiogenesis: symbol species_25; in e6209; initial 0
- ALDOB: symbol species_26; in b5d23; initial 0; Ensembl ENSG00000136872
- KCNJ2: symbol species_27; in fd254; initial 0; Ensembl ENSG00000123700
- FASN: symbol species_28; in c813d; initial 0; Ensembl ENSG00000169710
- RPTOR: symbol species_29; in default; initial 0; Ensembl ENSG00000141564
- PDGFB: symbol species_30; in default; initial 0; Ensembl ENSG00000100311
- LDHB: symbol species_31; in b5d23; initial 0; Ensembl ENSG00000111716
- AKT1: symbol species_32; in Proteasome degradation; initial 0; Ensembl ENSG00000142208
- ENO1: symbol species_33; in b5d23; initial 0; Ensembl ENSG00000074800
- GLUT1: symbol species_34; in default; initial 0; Ensembl ENSG00000117394
- TSC1: symbol species_35; in default; initial 0; Ensembl ENSG00000165699
- KDR: symbol species_36; in e6209; initial 0; Ensembl ENSG00000128052
- HK2: symbol species_37; in b5d23; initial 0; Ensembl ENSG00000159399
- ACACA: symbol species_38; in default; initial 0; Ensembl ENSG00000278540
- SETD2: symbol species_39; in default; initial 0; Ensembl ENSG00000181555
- TGFB3: symbol species_40; in default; initial 0; Ensembl ENSG00000119699
- CAMK1: symbol species_41; in fd254; initial 0; Ensembl ENSG00000134072
- PHGDH: symbol species_42; in b5d23; initial 0; Ensembl ENSG00000092621
- d9098: symbol species_43; in Malfunction of epigenetic machinery; initial 0
- c476b: symbol species_44; in Proteasome degradation; initial 0
- KSR1: symbol species_45; in fd254; initial 0; Ensembl ENSG00000141068
- ALDOC: symbol species_46; in b5d23; initial 0; Ensembl ENSG00000109107
- MIR21: symbol species_47; in Proteasome degradation; initial 0; Ensembl ENSG00000284190
- VHL: symbol species_48; in Proteasome degradation; initial 0; Ensembl ENSG00000134086
- BAP1: symbol species_49; in default; initial 0; Ensembl ENSG00000163930
- TGFB1: symbol species_50; in default; initial 0; Ensembl ENSG00000105329
- ENPP3: symbol species_51; in fd254; initial 0; Ensembl ENSG00000154269
- Fatty acid synthesis: symbol species_52; in c813d; initial 0
- GPI: symbol species_53; in b5d23; initial 0; Ensembl ENSG00000105220
- TPI1: symbol species_54; in b5d23; initial 0; Ensembl ENSG00000111669
- p300 [default]: symbol species_55; initial 0; Ensembl ENSG00000100393
- HIF1B [default]: symbol species_56; initial 0; Ensembl ENSG00000143437
- CEP290: symbol species_57; in fd254; initial 0; Ensembl ENSG00000198707
- AMPK: symbol species_58; in Proteasome degradation; initial 0
- PSAT1: symbol species_59; in b5d23; initial 0; Ensembl ENSG00000135069
- HK3: symbol species_60; in b5d23; initial 0; Ensembl ENSG00000160883
- ACACB: symbol species_61; in default; initial 0; Ensembl ENSG00000076555
- ENO2: symbol species_62; in b5d23; initial 0; Ensembl ENSG00000111674
- ME1: symbol species_63; in c813d; initial 0; Ensembl ENSG00000065833
- PGK1: symbol species_64; in b5d23; initial 0; Ensembl ENSG00000102144
- H3 [Malfunction of epigenetic machinery]: symbol species_65; initial 0
- Protein translation: symbol species_66; in default; initial 0
- ACLY: symbol species_67; in c813d; initial 0; Ensembl ENSG00000131473
- RAPGEF5: symbol species_68; in fd254; initial 0; Ensembl ENSG00000136237
- SHMT2: symbol species_69; in b5d23; initial 0; Ensembl ENSG00000182199
- PGBD5: symbol species_70; in fd254; initial 0; Ensembl ENSG00000177614
- species_71: in Proteasome degradation; initial 0
- d2a36: symbol species_72; in Proteasome degradation; initial 0
- PLOD2: symbol species_73; in fd254; initial 0; Ensembl ENSG00000152952
- PDGFRB: symbol species_74; in e6209; initial 0; Ensembl ENSG00000113721
- HIF1A [Malfunction of epigenetic machinery]: symbol species_75; initial 0; Ensembl ENSG00000100644
- SQSTM1: symbol species_76; in Proteasome degradation; initial 0; Ensembl ENSG00000161011
- PFKL: symbol species_77; in b5d23; initial 0; Ensembl ENSG00000141959
- efdba: symbol species_78; in Malfunction of epigenetic machinery; initial 0
- PKM: symbol species_79; in b5d23; initial 0; Ensembl ENSG00000067225
- HIF1A [default]: symbol species_80; initial 0; Ensembl ENSG00000100644
- TGFB2: symbol species_81; in default; initial 0; Ensembl ENSG00000092969
- H2 [Malfunction of epigenetic machinery]: symbol species_82; initial 0
- H2 [Malfunction of epigenetic machinery]: symbol species_83; initial 0
- PFKP: symbol species_84; in b5d23; initial 0; Ensembl ENSG00000067057
- PKM2: symbol species_85; in default; initial 0; Ensembl ENSG00000067225
- FLT1: symbol species_86; in e6209; initial 0; Ensembl ENSG00000102755
- ZEB1: symbol species_87; in fd254; initial 0; Ensembl ENSG00000148516
- PI3K: symbol species_88; in Proteasome degradation; initial 0
- LDHD: symbol species_89; in b5d23; initial 0; Ensembl ENSG00000166816
- Glycolysis: symbol species_90; in b5d23; initial 0
- PSPH: symbol species_91; in b5d23; initial 0; Ensembl ENSG00000146733
- PGM2: symbol species_92; in b5d23; initial 0; Ensembl ENSG00000169299
- p300 [default]: symbol species_93; initial 0; Ensembl ENSG00000100393
- RTK: symbol species_94; in Proteasome degradation; initial 0
- PDGFRA: symbol species_95; in e6209; initial 0; Ensembl ENSG00000134853
- EFCAB3: symbol species_96; in fd254; initial 0; Ensembl ENSG00000172421
- PFKM: symbol species_97; in b5d23; initial 0; Ensembl ENSG00000152556
- fe3c7: symbol species_98; in Malfunction of epigenetic machinery; initial 0
- PGK2: symbol species_99; in b5d23; initial 0; Ensembl ENSG00000170950
- SDSL: symbol species_100; in b5d23; initial 0; Ensembl ENSG00000139410
- GRB10: symbol species_101; in Proteasome degradation; initial 0; Ensembl ENSG00000106070
- MTOR: symbol species_102; in default; initial 0; Ensembl ENSG00000198793
- HIF1B [Malfunction of epigenetic machinery]: symbol species_103; initial 0; Ensembl ENSG00000143437
- AKT1S1: symbol species_104; in default; initial 0; Ensembl ENSG00000204673
- KDM5C: symbol species_105; in default; initial 0; Ensembl ENSG00000126012
- cc1a2: symbol species_106; in Malfunction of epigenetic machinery; initial 0
- PKLR: symbol species_107; in b5d23; initial 0; Ensembl ENSG00000143627
- Glucose: symbol species_108; in Proteasome degradation; initial 0; CHEBI:17234
- Cell migration
and invasion: symbol species_109; in Proteasome degradation; initial 0
- c3f28: symbol species_110; in Proteasome degradation; initial 0
- ENO3: symbol species_111; in b5d23; initial 0; Ensembl ENSG00000108515
- HIF1A [default]: symbol species_112; initial 0; Ensembl ENSG00000100644
- H3 [Malfunction of epigenetic machinery]: symbol species_113; initial 0
- ALDOA: symbol species_114; in b5d23; initial 0; Ensembl ENSG00000149925
- VEGFA: symbol species_115; in default; initial 0; Ensembl ENSG00000112715
- Cell proliferation: symbol species_116; in fd254; initial 0
- BHLHE41: symbol species_117; in fd254; initial 0; Ensembl ENSG00000123095
- GAPDH: symbol species_118; in b5d23; initial 0; Ensembl ENSG00000111640

Reactions
1. ida67f7091 (biochemical reaction): HIF1A [Proteasome degradation] (species_19) => HIF1A [default] (species_112)
2. id1bb15496 (biochemical reaction): PI3K => AKT1
3. id3345ea96 (biochemical reaction): Glucose => MIR21
   PMID 21613227
4. id9cc40d42 (biochemical reaction): HIF1A [Proteasome degradation] (species_19) + VHL => HIF1A [Proteasome degradation] (species_13)
5. id72c61b7c (biochemical reaction): RHEB + SQSTM1 => c476b
   PMID 23792563
6. ab0f1 (biochemical reaction): H2 [Malfunction of epigenetic machinery] (species_82) => H2 [Malfunction of epigenetic machinery] (species_83)
   modifier: cc1a2
7. id6d4cf6b6: c3f28 => RHEB
   PMID 23792563
8. ida8b7388 (biochemical reaction): HIF1A [Malfunction of epigenetic machinery] => HIF1A [Proteasome degradation] (species_19)
   PMID 24058770
9. id76fe39b8 (biochemical reaction): HIF1A [Proteasome degradation] (species_13) => species_71
10. id1ed59f7d: MIR21 => PTEN
   PMID 23792563
11. idedbf4f63 (biochemical reaction): efdba => d9098
   PDGFB and TGFB1,2,3 as targets of HIF1A based on KEGG (http://www.genome.jp/kegg-bin/show_pathway?hsa05211)
12. id70f99aae (biochemical reaction): RTK => PI3K
13. a8620 (biochemical reaction): AKT1 => c476b
14. idc84d00c8 (biochemical reaction): PKM2 => STAT3
   PMID 22306293
15. id4785c2e4 (biochemical reaction): c476b => HIF1A [Proteasome degradation] (species_19)
16. id779571da: AMPK => d2a36
   PMID 23792563
17. idc71384ee: GRB10 => PI3K
   PMID 23792563
18. id170e920c: AKT1 => c3f28
19. b4cce (biochemical reaction): H3 [Malfunction of epigenetic machinery] (species_65) => H3 [Malfunction of epigenetic machinery] (species_113)
   modifier: fe3c7
20. idb8fda056 (biochemical reaction): eb376 + STAT3 => efdba
21. ideaba08aa: PTEN => PI3K
22. idf75c1c60 (biochemical reaction): HIF1B [Malfunction of epigenetic machinery] => HIF1B [default] (species_11)
23. idbedb57c (biochemical reaction): b7dfd => efdba
24. id7e461c1b (inhibition): PBRM1 => STAT3
   PMID 28329682
25. b0b5a (catalysis): c476b => Cell migration
and invasion
26. idf9dded06 (biochemical reaction): AMPK => TSC2
   PMID 23792563
   AMPK phosphorylates TSC2 (https://www.ncbi.nlm.nih.gov/pmc/articles/PMC2735030/)
27. idb133fbea (biochemical reaction): STAT3 => HIF1A [Malfunction of epigenetic machinery]
   PMID 24058770

This is Clear cell renal cell carcinoma pathways (SBML model, repository wikipathways/sr24-curation).

Publication: PMID 25514926, PMID 27694978

Inactivation of VHL due to mutation or DNA methylation is an early event in ccRCC that leads to accumulation of the transcription factor HIF-α, which dimerizes with HIF-β and translocates to the nucleus. The resulting HIF-α–HIF-β-induced up-regulation of downstream genes promotes cell proliferation, glucose uptake, glycolysis, and angiogenesis.
Mutations in chromatin remodelers and histone modifiers including PBRM1, SETD2, BAP1 and KDM5C lead to global abnormal gene expression patterns, and deficiency in DNA repair, which contributes to genomic instability.
Activation of PI3K–mTOR signaling promotes cell proliferation and tumor aggression, and increases translation of HIF-α, leading to enhanced HIF-α-mediated gene expression. The proposed development pattern of ccRCC is based on tumor evolution analyses and current understanding of genomic variation.
Description adapted from "Precision medicine from the renal cancer genome", Riazalhosseini and Lathrop.
Additional sources of information: mTORC1 complex is based on [https://en.wikipedia.org/wiki/Mechanistic_target_of_rapamycin#mTORC1 Wikipedia]. PDGFB and TGFB as targets of HIF1A based on [http://www.genome.jp/kegg-bin/show_pathway?hsa05211 KEGG]. Phosphorylation sites were added based on information from PhosphoSitePlus (R), www.phosphosite.org.
[-:-] lcsb.mapviewer.model.LogMarker@2d91309aUnknown attribute of node. Key:org.pathvisio.core.StateRotation; value: 4.71238898038469 [-:-] lcsb.mapviewer.model.LogMarker@7997e3f2Unknown attribute of node. Key:org.pathvisio.core.StateRotation; value: 4.71238898038469 [-:-] lcsb.mapviewer.model.LogMarker@beaa382Unknown attribute of node. Key:org.pathvisio.core.StateRotation; value: 4.71238898038469 [-:-] lcsb.mapviewer.model.LogMarker@4e81e65fUnknown attribute of node. Key:org.pathvisio.core.StateRotation; value: -1.5707963267948966 [-:-] lcsb.mapviewer.model.LogMarker@6ab01af5Unknown attribute of node. Key:org.pathvisio.core.StateRotation; value: 1.5707963267948966 [-:-] lcsb.mapviewer.model.LogMarker@2c7eec22Unknown attribute of node. Key:org.pathvisio.core.StateRotation; value: 4.71238898038469 [-:-] lcsb.mapviewer.model.LogMarker@72d6ac9cUnknown attribute of node. Key:org.pathvisio.core.StateRotation; value: 4.71238898038469 [-:-] lcsb.mapviewer.model.LogMarker@33240f87Unknown attribute of node. Key:org.pathvisio.core.StateRotation; value: 4.71238898038469 [-:-] lcsb.mapviewer.model.LogMarker@59a9dca4Unknown attribute of node. Key:org.pathvisio.core.StateRotation; value: 4.71238898038469 [-:-] lcsb.mapviewer.model.LogMarker@26d244fUnknown attribute of node. Key:org.pathvisio.core.StateRotation; value: 4.71238898038469 [-:-] lcsb.mapviewer.model.LogMarker@4518dad2Unknown attribute of node. Key:org.pathvisio.core.StateRotation; value: 4.71238898038469 [TRANSCRIPTION_TRANSLATION:idb133fbea] Invalid interaction type. [INHIBITION:id7e461c1b] Invalid interaction type. [TRANSCRIPTION_TRANSLATION:idedbf4f63] Invalid interaction type. [ARROW:afd16] Invalid interaction type as an input to reaction. [ARROW:id65fc455] Invalid interaction type as an input to reaction. [LINE:ida1c08b30] Invalid interaction type as an input to reaction. [State:a537f] state for Rna is not supported. [-:-] Miriam data (PUBMED: 23792563) for id72c61b7c already exists. Ignoring... [Complex:f13a7] Empty element is invalid [Complex:af241] Empty element is invalid [Complex:fac6c] Empty element is invalid [Complex:fd29c] Empty element is invalid [Complex:c7790] Empty element is invalid [Complex:f223f] Empty element is invalid [Complex:abb06] Empty element is invalid [Complex:bebe9] Empty element is invalid [Complex:c34e8] Empty element is invalid [Complex:e8977] Empty element is invalid [Complex:e10cc] Empty element is invalid [Complex:cea42] Empty element is invalid [Complex:b3e47] Empty element is invalid [Complex:f9feb] Empty element is invalid [Complex:ebdaf] Empty element is invalid [Complex:b09eb] Empty element is invalid [Complex:d4eb0] Empty element is invalid